TXNDC12 (Homo sapiens): relations recorded in Comparative Toxicogenomics Database
Gene-to-gene relations here were derived automatically, often by joining two papers through a shared chemical. They need not mean that one gene acts on the other.

TXNDC12 has its expression controlled by FGF2 [PMID 37664457].
TXNDC12 has its state changed by OGA.
TXNDC12 is affected by Bisphenol B [PMID 34186270]; N(alpha)-methyl-L-tryptophan [PMID 31054353]; Resveratrol [PMID 23557933]; acrylamide [PMID 32763439]; bisphenol A [PMID 33376534, 34186270]; cyclosporin A [PMID 25562108]; dicrotophos [PMID 28302478]; enzyme inhibitor [PMID 23301498]; ivermectin [PMID 32959892]; paracetamol [PMID 25704631]; sodium arsenite [PMID 28589171]; sunitinib [PMID 31533062]; temozolomide [PMID 31758290]; valproic acid [PMID 25979313, 29154799]; vorinostat [PMID 20543569]; zinc sulfate [PMID 19013360].